FCN3-MASP1 lectin-protease complex
Organism: Homo sapiens
Complex Portal accession: CPX-6179
Also called: H-Ficolin complex; Ficolin-3 complex

Calcium-dependent pattern-recognition receptor and serine protease complex of the lectin pathway (LP) of complement activation. Activates the LP by binding sugar moieties and acetyl groups of pathogen-associated molecular patterns (PAMPs) displayed on microbes via the lectin FCN3 subcomplex. Binds preferentially to N-acetylglucosamines (GlcNAc), GlcNAc, D-fucose, mono/oligosaccharide and lipopolysaccharides. Mainly expressed in liver and kidney. Mainly present in peripheral blood leukocytes, monocytes and granulocytes. MASP1 protease is probably activated by cleavage by a MASP1 from a neighbouring FCN3-MASP1 complex and in turn cleaves and activates MASP2 protease in FCN3-MASP2 complex (CPX-6239) and complement precursor C4 (P0C0L4).

Properties: Three identical, fibrinogen-like coiled-coil helices of FCN3 form stable trimers that associate in their N-terminal half to form a stalk and terminate in a C-terminal globular domain. These trimers may further oligomerize through their N‐terminal regions. The collagen‐like triple helix domain provides the interaction site for MASPs. MASP1 protruding from this complex probably binds and activates MSAP2 protease in FCN3-MASP2 complex (CPX-6239) possibly forming a larger complex. MASP1 is activated by proteolytic cleavage into a heavy and light chain which remain bound to each other within the larger complex. MASP-3 (P48740-2) and MAp44 (P48740-3) are isoforms of MASP1. Although MASP-3 contains a MASP-like catalytic domain and can bind MBL2 it may not be functionally active. Both proteins may act as accessory proteins of this complex.

Gene Ontology: calcium ion binding (GO:0005509); extracellular space (GO:0005615); carbohydrate binding (GO:0030246); pattern recognition receptor activity (GO:0038187); extrinsic component of external side of plasma membrane (GO:0031232); cell surface pattern recognition receptor signaling pathway (GO:0002752); complement activation, lectin pathway (GO:0001867); serine-type endopeptidase activity (GO:0004252); proteolysis (GO:0006508); serine-type endopeptidase complex (GO:1905370); positive regulation of opsonization (GO:1903028)

Components:
FCN3 (Ficolin-3, UniProt O75636)
MASP1 processed chain (Mannan-binding lectin serine protease 1, UniProt P48740-PRO_0000027593)
MASP1 processed chain (Mannan-binding lectin serine protease 1, UniProt P48740-PRO_0000027594)

EC: 3.4.21
PDB structures: 3dem, 2j5z, 3gov, 4aqb, 2j64
Evidence: biological system reconstruction evidence based on inference from background scientific knowledge used in manual assertion (ECO:0005547)
References: PMID 26489954, PMID 11907111, PMID 17215869